Curated chemical-gene interactions, Comparative Toxicogenomics Database
Organism: Rattus norvegicus

The compound results in decreased expression of protein:
- Adk, Afp, Aldoa, Apoa1, C3, Eef1a1, Eef2, Eif4e, Gapdh, Gars1, Haao, Hsp90aa1, Ldhb, Pa2g4, Pdia3, Pgk1, Phgdh, Pkm, Pzp2, Tuba1c, Tubb2b (PMID 19539025)

The compound results in increased expression of protein:
- Akr7a3, Alb, Apoe, Clic6, Clta, Comt, Eif4e, Eno1, Fgg, Khsrp, Nherf1, Psmd4, Psme3, Stip1, Taldo1, Ube2k, Uqcrc1, Yars1 (PMID 19539025)

The compound results in increased expression of protein modified form:
- Cfl1, Dstn (PMID 19539025)

The compound results in decreased activity of protein:
- Alad (PMID 7084431)

Interactions in context:
- the compound inhibits the reaction [Zinc Sulfate results in increased activity of ALAD protein] (PMID 7084431)
- the compound promotes the reaction [lead acetate results in decreased activity of ALAD protein] (PMID 7084431)
- lead acetate promotes the reaction [the compound results in decreased activity of ALAD protein] (PMID 7084431)
- Zinc Sulfate inhibits the reaction [the compound results in decreased activity of ALAD protein] (PMID 7084431)

Effects on cell and tissue processes:
- the compound affects endoplasmic reticulum organization, in Kidney Tubules, Proximal (PMID 7084431)

Compound: indium trichloride (MeSH C020758)
